Relations of Homo sapiens SLC16A2 in Comparative Toxicogenomics Database, through Pathway Commons
This database curates links between chemicals and genes. Its gene-to-gene pairs are inferred by rule, often only because both genes are linked to the same chemical, so the cited papers may not show a direct effect.

SLC16A2 catalyses a step that follows the step catalysed by DIO1 [PMID 16131326, 16935842, 17105838, 21565810, 23397585, 28119167]; DIO2 [PMID 23397585, 26004626, 28119167]; DIO3 [PMID 23397585, 28119167].
SLC16A2 has its expression controlled by NOG [PMID 27188386].
SLC16A2 is affected by 2,2',4,4'-Tetrabromodiphenyl ether [PMID 37116683]; CGP 52608 [PMID 28238834]; DDE [PMID 31272017]; Dasatinib [PMID 28119167]; Delta(9)-tetrahydrocannabinol [PMID 29691375]; N(alpha)-methyl-L-tryptophan [PMID 31054353]; N,N-diethyl-m-toluamide [PMID 27091632]; O-methyleugenol [PMID 32234424]; acrylamide [PMID 28959563, 32763439]; aflatoxin B1 [PMID 19770486, 20106945, 27153756]; all-trans-retinoic acid [PMID 16249480, 16604517, 33167477]; benzo[a]pyrene [PMID 19770486, 22316170, 27901495, 32234424]; benzo[e]pyrene [PMID 30157460]; bisphenol A [PMID 28119167]; bosutinib [PMID 28119167]; bromosulfophthalein [PMID 28119167]; carbamazepine [PMID 17112801, 25979313]; carmustine [PMID 15980968]; cisplatin [PMID 27392435]; cyclosporin A [PMID 20106945, 27989131]; decabromodiphenyl ether [PMID 37330034]; desipramine [PMID 28119167]; dorsomorphin [PMID 27188386]; doxorubicin [PMID 29803840]; fipronil [PMID 27091632].
SLC16A2 is affected by genistein [PMID 28119167]; hydralazine [PMID 17183730]; imatinib methanesulfonate [PMID 28119167]; indocyanine green [PMID 28119167]; meclofenamic acid [PMID 28119167]; methapyrilene [PMID 30157460]; methylmercury chloride [PMID 28001369]; niclosamide [PMID 36318118]; perfluorononanoic acid [PMID 32588087]; phenobarbital [PMID 19159669]; phenylmercury acetate [PMID 26272509, 27188386]; phloretin [PMID 28119167]; propanal [PMID 26079696]; silicon dioxide [PMID 25351596]; sodium arsenite [PMID 34032870]; sunitinib [PMID 31533062]; tert-butyl hydroperoxide [PMID 15336504]; valproic acid [PMID 17183730, 17292431, 23179753, 25979313, 27188386, 28001369 and 1 more]; zidovudine [PMID 24292225].
SLC16A2 is in a complex with RORA.